Reaction: ATP + Cidofovir monophosphate <-> ADP + Cidofovir diphosphate (SABIO-RK)

Homo sapiens: nucleoside-diphosphate kinase (EC 2.7.4.6).
  - Cidofovir monophosphate + ATP => Cidofovir diphosphate + ADP; pH 7.5, 37 °C; Vmax 3.2e-07 ± 3.333e-08 mol s^-1 g^-1, Km(Cidofovir monophosphate) 0.00657 ± 0.00091 M, Vmax/Km(Cidofovir monophosphate) 4.833e-05 l g^-1 s^-1, concentration(ATP) 0.005 M